TDP 521252
Homo sapiens, Comparative Toxicogenomics Database, MeSH C508490

TDP 521252 results in increased expression of mRNA:
- BBC3, CDKN1A, MDM2, TP53I3 (PMID 16432175)

TDP 521252 results in increased expression of protein:
- BBC3, CDKN1A, MDM2 (PMID 16432175)

TDP 521252 results in increased activity of protein:
- CASP3, CASP7 (PMID 16432175)

TDP 521252 results in increased stability of protein:
- TP53 (PMID 16432175)

Interactions in context:
- TDP 521252 inhibits the reaction [MDM2 protein binds to TP53 protein] (PMID 16432175)
